Regulator: CREBBP
Type: protein
Organism: Homo sapiens
Identifier: Q92793
Protein name: Histone lysine acetyltransferase CREBBP

Targets:
1. CREBBP up-regulates the activity of IFNAR2 by acetylation at Lys399. PMID 17923090
2. CREBBP up-regulates the activity of IRF9 by acetylation at Lys81. PMID 17923090
3. CREBBP up-regulates the activity of KLF1 by acetylation at Lys288. PMID 11259590
4. CREBBP up-regulates MYOD1 by acetylation; acting in CBP/p300. PMID 10944526
5. CREBBP up-regulates RELA by acetylation; acting in CBP/p300. PMID 16382138
6. CREBBP up-regulates the activity of STAT2 by acetylation at Lys390. PMID 17923090
7. CREBBP up-regulates the activity of TP53 by acetylation. PMID 25545885
8. CREBBP down-regulates the activity of DDX21 by acetylation at Lys18, Lys137, Lys600. PMID 28790157
9. CREBBP down-regulates the activity of FBL by acetylation at Lys102, Lys206, Lys205, Lys121. PMID 30540930
10. CREBBP up-regulates CREB1 by binding. PMID 9829964
11. CREBBP up-regulates CSK by binding. PMID 10801129
12. CREBBP up-regulates the activity of LHX3 by binding. PMID 10931853
13. CREBBP up-regulates MEF2C by binding; acting in CBP/p300. PMID 11062529
14. CREBBP up-regulates the activity of MYB by binding. PMID 8654374
15. CREBBP up-regulates the activity of MYBL1 by binding. PMID 9210395
16. CREBBP up-regulates the activity of POU1F1 by binding. PMID 10931853
17. CREBBP is a component of CBP/p300 (complex). PMID 11559745
18. CREBBP is a component of P300/PCAF (complex). PMID 21131905
19. CREBBP increases the expression of ALOX15 by transcriptional regulation (indirect). PMID 12517954
20. CREBBP increases the expression of INSM1 by transcriptional regulation (indirect). PMID 17300785